Ortholog: trimethylamine-N-oxide reductase (cytochrome c), cytochrome c-type subunit TorY
KEGG ortholog K07821
Symbol: torY

[Pathways]
* Methane metabolism (map00680)
* Metabolic pathways (map01100)
* Microbial metabolism in diverse environments (map01120)

[Genes in model organisms]
* Escherichia coli K-12 MG1655: torY
